Reaction: malonyl-CoA (MNXM1106093) + Malonate-Decarboxylases-Thiol-Form (MNXM531649) = CoA (MNXM727276) + a malonyl-[holo malonate decarboxylase acyl-carrier protein] (MNXM7505)
Not balanced or not checked.
Compounds:
- malonyl-CoA (MNXM1106093; chebi:57384), C24H33N7O19P3S, charge -5, SMILES CC(C)(COP(=O)([O-])OP(=O)([O-])OC[C@H]1O[C@@H](N2C=NC3=C2N=CN=C3N)[C@H](O)[C@@H]1OP(=O)([O-])[O-])[C@@H](O)C(=O)NCCC(=O)NCCSC(=O)CC(=O)[O-]
- Malonate-Decarboxylases-Thiol-Form (MNXM531649; seedM:cpd27489)
- CoA (MNXM727276; chebi:57287), C21H32N7O16P3S, charge -4, SMILES CC(C)(COP(=O)([O-])OP(=O)([O-])OC[C@H]1O[C@@H](N2C=NC3=C2N=CN=C3N)[C@H](O)[C@@H]1OP(=O)([O-])[O-])[C@@H](O)C(=O)NCCC(=O)NCCS
- a malonyl-[holo malonate decarboxylase acyl-carrier protein] (MNXM7505; metacycM:Malonate-Decarboxylases-Malonyl-Form), C32H45N8O24P3S*2, charge -4, SMILES [*]N[C@@H](COP(=O)([O-])OC[C@H]1O[C@H](O[C@@H]2[C@H](O)[C@@H](COP(=O)([O-])OP(=O)([O-])OCC(C)(C)[C@@H](O)C(=O)NCCC(=O)NCCSC(=O)CC(=O)[O-])O[C@H]2N2C=NC3=C2N=CN=C3N)[C@H](O)[C@@H]1O)C([*])=O

The same reaction in each source database:
- ModelSEED: Malonyl-CoA + Malonate-Decarboxylases-Thiol-Form = CoA + Malonate-Decarboxylases-Malonyl-Form

Names: [Acyl-carrier protein] S-malonyltransferase; RXN-9728.c
EC numbers: 2.3.1.-
Source identifiers: ModelSEED rxn25791
MetaNetX MNXR177556
